Organism: Xanthomonas campestris pv. campestris (strain B100)

Sub-pathway: N-acetyl-alpha-D-glucosamine 1-phosphate from alpha-D-glucosamine 6-phosphate (route II)
Step 2 of 2: Bifunctional protein GlmU, gene glmU (xcc-b100_3790), UniProt B0RWB8, EC 2.7.7.23, 2.3.1.157
  alpha-D-glucosamine 1-phosphate + acetyl-CoA = N-acetyl-alpha-D-glucosamine 1-phosphate + CoA + H(+) [RHEA:13725]
  N-acetyl-alpha-D-glucosamine 1-phosphate + UTP + H(+) = UDP-N-acetyl-alpha-D-glucosamine + diphosphate [RHEA:13509]
  Cofactors: Mg(2+)
  Location: Cytoplasm
  Evidence for the pathway: by sequence model

Sub-pathway: UDP-N-acetyl-alpha-D-glucosamine from N-acetyl-alpha-D-glucosamine 1-phosphate
Step 1 of 1: Bifunctional protein GlmU, gene glmU (xcc-b100_3790), UniProt B0RWB8, EC 2.7.7.23, 2.3.1.157
  alpha-D-glucosamine 1-phosphate + acetyl-CoA = N-acetyl-alpha-D-glucosamine 1-phosphate + CoA + H(+) [RHEA:13725]
  N-acetyl-alpha-D-glucosamine 1-phosphate + UTP + H(+) = UDP-N-acetyl-alpha-D-glucosamine + diphosphate [RHEA:13509]
  Cofactors: Mg(2+)
  Location: Cytoplasm
  Evidence for the pathway: by sequence model

Pathway: UDP-N-acetyl-alpha-D-glucosamine biosynthesis (nucleotide-sugar biosynthesis) in Xanthomonas campestris pv. campestris (strain B100).
